Type-2-H-Antigen (cpd37049) in ModelSEED biochemistry

formula C20H34NO15R, charge 0; SMILES *O[C@@H]1O[C@H](CO)[C@@H](O[C@@H]2O[C@H](CO)[C@H](O)[C@H](O)[C@H]2O[C@@H]2O[C@@H](C)[C@@H](O)[C@@H](O)[C@@H]2O)[C@H](O)[C@H]1NC(C)=O

Synonyms: alpha-L-Fuc-(1->2)-beta-D-Gal-(1->4)-beta-D-GlcNAc-OR; alpha-L-fucosyl-(1,2)-beta-D-galactosyl-(1,4)-N-acetyl-beta-D-glucosamine-(1->protein]; alphaFuc-(1,2)-betaGal-(1->4)-betaGlcNac-(1->R); an H type 2 histo-blood group antigen; an alpha-L-Fuc-(1->2)-beta-D-Gal-(1->4)-beta-D-GlcNAc derivative

MetaCyc Type-2-H-Antigen; ChEBI 133510

Formed in:
- beta-D-Galactosyl-1,4-N-acetyl-D-glucosaminyl-glycoprotein + GDP-beta-L-fucose <=> GDP + H+ + Type-2-H-Antigen (rxn47478)
Consumed in:
- UDP-D-galactopyranose + Type-2-H-Antigen <=> UDP + H+ + Type-2-B-antigen (rxn43389)
- GDP-beta-L-fucose + Type-2-H-Antigen <=> GDP + H+ + Antigen-Ley (rxn43416)
- UDP-GalNAc + Type-2-H-Antigen <=> UDP + H+ + Type-2-A-antigen (rxn46855)